Drug group: Cardiac glycoside
KEGG drug group DG01698

[Class]
- Cardiovascular agent
- DG01703  Cardiotonic

[Members]
- Digitalis cardiac glycoside
- D06881  Acetyldigitoxin (INN)
- D07555  Acetyldigoxin
- D03819  Digitalis (USP)
- D00297  Digitoxin (JAN/USP/INN)
- D00298  Digoxin (JP18/USP)  <JP/US>
- D01972  Lanatoside C (JAN/INN)
- D01240  Deslanoside (JP18/USP/INN)  <JP>
- DG00191  Metildigoxin
- D09847  Metildigoxin (INN); Medigoxin (BAN)
- D02587  Metildigoxin (JP18)  <JP>
- D07147  Gitoformate (INN)
- D02763  Actodigin (USAN/INN)
- D07556  beta-Acetyldigoxin
- Scilla glycoside
- D01379  Proscillaridin (JAN/USAN/INN)
- Strophantus glycoside
- D00112  G-Strophanthin (JAN)
- C08859  Cymarin
